L-methionine biosynthesis via salvage pathway in Shewanella denitrificans (strain OS217 / ATCC BAA-1090 / DSM 15013)

Class: Amino-acid biosynthesis

Sub-pathway: S-methyl-5-thio-alpha-D-ribose 1-phosphate from S-methyl-5'-thioadenosine (hydrolase route)
Step 1 of 2: 5'-methylthioadenosine/S-adenosylhomocysteine nucleosidase, gene mtnN (Sden_2801), UniProt Q12KE6, EC 3.2.2.9
  S-adenosyl-L-homocysteine + H2O = S-(5-deoxy-D-ribos-5-yl)-L-homocysteine + adenine [RHEA:17805]
  S-methyl-5'-thioadenosine + H2O = 5-(methylsulfanyl)-D-ribose + adenine [RHEA:13617]
  5'-deoxyadenosine + H2O => 5-deoxy-D-ribose + adenine [RHEA:29859]
  Evidence for the pathway: by sequence model

Sub-pathway: L-methionine from S-methyl-5-thio-alpha-D-ribose 1-phosphate
Step 3 of 6: Enolase-phosphatase E1, gene mtnC (Sden_0077), UniProt Q12T52, EC 3.1.3.77
  5-methylsulfanyl-2,3-dioxopentyl phosphate + H2O = 1,2-dihydroxy-5-(methylsulfanyl)pent-1-en-3-one + phosphate [RHEA:21700]
  Cofactors: Mg(2+)
  Evidence for the pathway: by sequence model
Step 4 of 6: Enolase-phosphatase E1, gene mtnC (Sden_0077), UniProt Q12T52, EC 3.1.3.77
  5-methylsulfanyl-2,3-dioxopentyl phosphate + H2O = 1,2-dihydroxy-5-(methylsulfanyl)pent-1-en-3-one + phosphate [RHEA:21700]
  Cofactors: Mg(2+)
  Function: Bifunctional enzyme that catalyzes the enolization of 2,3-diketo-5-methylthiopentyl-1-phosphate (DK-MTP-1-P) into the intermediate 2-hydroxy-3-keto-5-methylthiopentenyl-1-phosphate (HK-MTPenyl-1-P), which is then dephosphorylated to form the acireductone 1,2-dihydroxy-3-keto-5-methylthiopentene (DHK-MTPene).
  Evidence for the pathway: by sequence model
